L-lysine degradation (saccharopine pathway)
Source: HumanCyc, through Pathway Commons. Organism: Homo sapiens.
Genes (4): AADAT, AASS, ALDH7A1, DHTKD1
Small molecules (22): 2-oxoadipate(2-); 2-oxoglutarate(2-); L-2-aminoadipate(1-); L-allysine zwitterion; L-glutamate(1-); L-homocitrulline zwitterion; L-lysinium(1+); L-ornithinium(1+); L-pipecolic acid zwitterion; L-saccharopinate(1-); L-thialysinium; cadaverine(2+); calcium(2+); carbamoyl phosphate(2-); cobalt(2+); coenzyme A(4-); copper(2+); glutaryl-CoA(5-); hydroxylamine; magnesium(2+); manganese(2+); mercury(2+)
The pairs below are inferred automatically from reactions and complexes. Any citations are for those, not for the pair itself.

Relations between its molecules:
- Each of hydroxylamine, L-thialysinium, mercury(2+), magnesium(2+), manganese(2+), copper(2+), calcium(2+), L-glutamate(1-), L-ornithinium(1+), cobalt(2+), L-saccharopinate(1-), L-homocitrulline zwitterion, carbamoyl phosphate(2-), cadaverine(2+), L-pipecolic acid zwitterion affects AASS [PMID 235294, 1169916, 10775527].
- AADAT catalyses a step that precedes the step catalysed by DHTKD1 [PMID 2188967, 9727038, 11752427, 12126930, 15946682, 18056995 and 2 more].
- AASS catalyses a step that precedes the step catalysed by ALDH7A1 [PMID 235294, 1169916, 6434529, 10775527, 16491085, 19885858].
- ALDH7A1 catalyses a step that precedes the step catalysed by AADAT [PMID 12126930, 16491085, 18056995, 18056996, 19885858].
- 2-oxoglutarate(2-) is consumed under control of AADAT [PMID 12126930, 13069505, 18056995, 18056996, 18620547]; AASS [PMID 235294, 1169916, 6434529, 10775527].
- L-lysinium(1+) is consumed under control of AASS [PMID 235294, 1169916, 6434529, 10775527].
- Each of coenzyme A(4-), 2-oxoadipate(2-) is consumed under control of DHTKD1 [PMID 2188967, 9727038, 11752427, 15946682, 23141293].
- L-saccharopinate(1-) is consumed under control of AASS [PMID 235294, 1169916, 10775527].
- L-allysine zwitterion is consumed under control of ALDH7A1 [PMID 16491085, 19885858].
- L-2-aminoadipate(1-) is consumed under control of AADAT [PMID 12126930, 18056995, 18056996].
- 2-oxoglutarate(2-) is used to produce L-glutamate(1-) [PMID 429360, 454616, 754189, 1737786, 1931970, 1973834 and 49 more]; 2-oxoadipate(2-) [PMID 8087205, 12126930, 18056995, 18056996]; L-saccharopinate(1-) [PMID 10775527].
- L-lysinium(1+) is used to produce L-saccharopinate(1-) [PMID 10775527].
- coenzyme A(4-) is used to produce glutaryl-CoA(5-) [PMID 2188967, 9620315, 9727038, 11752427, 15946682, 16602100].
- 2-oxoadipate(2-) is used to produce glutaryl-CoA(5-) [PMID 2188967, 9727038, 11752427, 15946682].
- L-saccharopinate(1-) is used to produce L-glutamate(1-) [PMID 235294, 4774398, 10775527]; L-allysine zwitterion.
- L-allysine zwitterion is used to produce L-2-aminoadipate(1-) [PMID 16491085, 19885858].
- L-2-aminoadipate(1-) is used to produce 2-oxoadipate(2-), L-glutamate(1-) [PMID 8087205, 12126930, 18056995, 18056996].
- AADAT controls production of L-glutamate(1-) [PMID 12126930, 13069505, 18056995, 18056996, 18620547]; 2-oxoadipate(2-) [PMID 12126930, 18056995, 18056996].
- AASS controls production of L-allysine zwitterion, L-glutamate(1-) [PMID 235294, 1169916, 6434529, 10775527]; L-saccharopinate(1-) [PMID 235294, 1169916, 10775527].
- ALDH7A1 controls production of L-2-aminoadipate(1-) [PMID 2160277, 16491085, 19885858].
- DHTKD1 controls production of glutaryl-CoA(5-) [PMID 2188967, 9727038, 11752427, 15946682, 23141293].
- 2-oxoglutarate(2-) reacts with L-lysinium(1+) [PMID 6434529, 10775527]; L-2-aminoadipate(1-) [PMID 8087205, 12126930, 18056995, 18056996].
- coenzyme A(4-) reacts with 2-oxoadipate(2-) [PMID 2188967, 9727038, 11752427, 15946682].